MNXR178669: transport of a drug

Reaction: 2 PMF [side 1] + Drugs [side 2] = 2 PMF [side 2] + Drugs [side 1]
Mass and charge balanced. Transport between compartments.

The same reaction in each source database:
- ModelSEED rxn29225 (transport of a drug; TRANS-RXN0-493.cp): 2 H+ [outside] + Drugs [inside] = 2 H+ [inside] + Drugs [outside]
